Participation of SUMOylation in molecular signalling pathways involved in atherosclerosis
SUMO proteins in the cardiovascular system: friend or foe?. Prithviraj Manohar Vijaya Shetty, et al. J Biomed Sci. 2020;27:98. PMC7585181, F2

Participation of SUMOylation in molecular signalling pathways involved in atherosclerosis. In the NFκB pathway, SUMOylation of IκBα via SUMO1 proves atheroprotective while IκBα SUMO2/3 conjugation proves atherogenic and so does NEMO SUMOylation. MK2 SUMOylation inhibits VCAM1/MCP1 mediated inflammation acting as a friend while p53 SUMOylation is apoptotic, hence SUMOylation acts as a foe here. SUMO when bound to MAGI activates p30RSK which further stabilizes ERK–SUMO interaction by retaining SENP2 in the cytoplasm, hence SUMOylation here in both the scenarios prove to be hazardous to the cells. Bcl2 B cell lymphoma 2, CO carbon monoxide, d flow distributed flow, ERK5 extracellular-signal-regulated kinase 5, HO hemeoxygenase, IκBα inhibitor of κB-α, IκK inhibitor of κB kinase, Klf Kruppel-like Factor, MAGI membrane-associated guanylate kinase with inverted domain structure-1, MCP1 monocyte chemoattractant protein 1, MK2 mitogen-activated protein kinase-activated protein kinase 2, NEMO NFκB essential modulator, P90RSK P90 Ribosomal s6 Kinase, PIASγ protein inhibitor of activated STAT γ, PKCζ protein kinase C ζ, PPAR peroxisome proliferator-activated receptor, s flow steady flow, SENP sentrin/SUMO-specific proteases, SMRT1 silencing mediator of retinoic acid and thyroid hormone receptor, VCAM vascular cell adhesion protein

Text mining of the figure suggests these Homo sapiens genes: SENP2, PPARA, RELA
